BioModels MODEL0912940495: Demir1999_SinoatrialNodeActivity_Heart

Publication: PMID 10362707

This a model from the article:
Parasympathetic modulation of sinoatrial node pacemaker activity in rabbit heart: a unifying model.
Demir SS, Clark JW, Giles WR. Am J Physiol 1999 Jun;276(6 Pt 2):H2221-44 10362707 ,
Abstract:
We have extended our compartmental model [Am. J. Physiol. 266 (Cell Physiol. 35): C832-C852, 1994] of the single rabbit sinoatrial node (SAN) cell so that it can simulate cellular responses to bath applications of ACh and isoprenaline as well as the effects of neuronally released ACh. The model employs three different types of muscarinic receptors to explain the variety of responses observed in mammalian cardiac pacemaking cells subjected to vagal stimulation. The response of greatest interest is the ACh-sensitive change in cycle length that is not accompanied by a change in action potential duration or repolarization or hyperpolarization of the maximum diastolic potential. In this case, an ACh-sensitive K+ current is not involved. Membrane hyperpolarization occurs in response to much higher levels of vagal stimulation, and this response is also mimicked by the model. Here, an ACh-sensitive K+ current is involved. The well-known phase-resetting response of the SAN cell to single and periodically applied vagal bursts of impulses is also simulated in the presence and absence of the beta-agonist isoprenaline. Finally, the responses of the SAN cell to longer continuous trains of periodic vagal stimulation are simulated, and this can result in the complete cessation of pacemaking. Therefore, this model is 1) applicable over the full range of intensity and pattern of vagal input and 2) can offer biophysically based explanations for many of the phenomena associated with the autonomic control of cardiac pacemaking.
This model was taken from the CellML repository and automatically converted to SBML.
The original model was: Demir SS, Clark JW, Giles WR. (1999) - version03
The original CellML model was created by:
Lloyd, Catherine, May
The University of Auckland
The Bioengineering Institute


Rules and equations
- d(V_membrane)/dt = (-(i_Na + i_Ca_T + i_Ca_L + i_K + i_f + i_B + i_NaK + i_NaCa + i_Ca_P + i_K_ACh)) / Cm
- d(m)/dt = (m_infinity - m) / tau_m
- d(h1)/dt = (h1_infinity - h1) / tau_h1
- d(h2)/dt = (h2_infinity - h2) / tau_h2
- d(d_L)/dt = (d_L_infinity - d_L) / tau_d_L
- d(f_L)/dt = (f_L_infinity - f_L) / tau_f_L
- d(d_T)/dt = (d_T_infinity - d_T) / tau_d_T
- d(f_T)/dt = (f_T_infinity - f_T) / tau_f_T
- d(P_a)/dt = (P_a_infinity - P_a) / tau_P_a
- d(P_i)/dt = alpha_P_i * (1 - P_i) - beta_P_i * P_i
- d(y)/dt = (y_infinity - y) / tau_y
- d(a)/dt = beta_a * (1 - a) - alpha_a * a
- d(Ca_Calmod)/dt = phi_C
- d(Ca_Trop)/dt = phi_TC
- d(Ca_Mg_Trop)/dt = phi_TMgC
- d(Mg_Mg_Trop)/dt = phi_TMgM
- d(Na_i)/dt = (-(3 * i_NaK + 3 * i_NaCa + i_B_Na + i_f_Na + i_Na)) / (F * V_i)
- d(K_i)/dt = (2 * i_NaK - (i_K + i_f_K + i_B_K)) / (F * V_i)
- d(Ca_i)/dt = (2 * i_NaCa + i_rel - (i_Ca_L + i_Ca_T + i_Ca_P + i_B_Ca + i_up)) / (2 * V_i * F) - phi_B
- d(Na_c)/dt = (Na_b - Na_c) / tau_p + (i_Na + 3 * i_NaCa + 3 * i_NaK + i_B_Na + i_f_Na) / (F * V_c)
- d(K_c)/dt = (K_b - K_c) / tau_p + (i_K + i_B_K + i_f_K - 2 * i_NaK) / (F * V_c)
- d(Ca_c)/dt = (Ca_b - Ca_c) / tau_p + ((-2) * i_NaCa + i_Ca_L + i_Ca_T + i_Ca_P + i_B_Ca) / (2 * F * V_c)
- d(Ca_Calse)/dt = phi_Calse
- d(F1)/dt = 0.96 * F3 - r_act * F1
- d(F2)/dt = r_act * F1 - r_inact * F2
- d(F3)/dt = r_inact * F2 - 0.96 * F3
- d(Ca_up)/dt = (i_up - i_tr) / (2 * V_up * F)
- d(Ca_rel)/dt = (i_tr - i_rel) / (2 * V_rel * F) - 11.48 * phi_Calse
- d(cAMP)/dt = 1 * (K_ADC * (1 + Iso / (Iso + Km_Iso) - P_M2_ADC * ACh / (P_M2_ADC * ACh + Km_ACh)) - V_PDE * cGMP * cAMP / (cAMP + K_PDE * cGMP))
- F_ACh_Na = 1 - ACh / (ACh + 0.001)
- i_Na = F_ACh_Na * P_Na * m^3 * h1 * h2 * Na_c * V_membrane * F^2 / (R * T) * (exp((V_membrane - E_Na) * F / (R * T)) - 1) / (exp(V_membrane * F / (R * T)) - 1)
- alpha_m = (-824) * (V_membrane + 51.9) / (exp((V_membrane + 51.9) / (-8.9)) - 1)
- beta_m = 32960 * exp((V_membrane + 51.9) / (-8.9))
- m_infinity = alpha_m / (alpha_m + beta_m)
- tau_m = 1 / (alpha_m + beta_m) + 1.5e-05
- alpha_h1 = 165 * exp((V_membrane + 101.3) / (-12.6))
- beta_h1 = 12360 / (320 * exp((V_membrane + 101.3) / (-12.6)) + 1)
- h1_infinity = alpha_h1 / (alpha_h1 + beta_h1)
- tau_h1 = 1 / (alpha_h1 + beta_h1)
- h2_infinity = h1_infinity
- tau_h2 = 20 * tau_h1
- F_cAMP_CaL = 0.4 * (1 + 4.5 * cAMP / (cAMP + 0.0065)) + 0.03157
- g_Ca_L = g_Ca_L_cont * F_cAMP_CaL
- i_Ca_L = g_Ca_L * (f_L * d_L + 0.095 * d_L_infinity) * (V_membrane - E_Ca_L)
- alpha_d_L = (-28.39) * (V_membrane + 35) / (exp((V_membrane + 35) / (-2.5)) - 1) + (-84.9) * V_membrane / (exp((-0.208) * V_membrane) - 1)
- beta_d_L = 11.43 * (V_membrane - 5) / (exp(0.4 * (V_membrane - 5)) - 1)
- tau_d_L = 1 / (alpha_d_L + beta_d_L)
- d_L_infinity = 1 / (1 + exp((V_membrane + 14.1) / (-6)))
- alpha_f_L = 3.75 * (V_membrane + 28) / (exp((V_membrane + 28) / 4) - 1)
- beta_f_L = 30 / (1 + exp((V_membrane + 28) / (-4)))
- tau_f_L = 1 / (alpha_f_L + beta_f_L)
- f_L_infinity = 1 / (1 + exp((V_membrane + 30) / 5))
- i_Ca_T = g_Ca_T * d_T * f_T * (V_membrane - E_Ca_T)
- alpha_d_T = 1068 * exp((V_membrane + 26.3) / 30)
- beta_d_T = 1068 * exp((V_membrane + 26.3) / (-30))
- tau_d_T = 1 / (alpha_d_T + beta_d_T)
- d_T_infinity = 1 / (1 + exp((V_membrane + 26.3) / (-6)))
- alpha_f_T = 15.3 * exp((V_membrane + 61.7) / (-83.3))
- beta_f_T = 15 * exp((V_membrane + 61.7) / 15.38)
- tau_f_T = 1 / (alpha_f_T + beta_f_T)
- f_T_infinity = 1 / (1 + exp((V_membrane + 61.7) / 5.6))
- F_cAMP_K = 0.62 * (1 + 2.6129 * cAMP / (cAMP + 0.009)) - 0.025
- g_K = F_cAMP_K * 0.00693 * K_b^0.59
- i_K = g_K * P_a * P_i * (V_membrane - E_K)
- P_a_infinity = 1 / (1 + exp((V_membrane + 5.1) / (-7.4)))
- tau_P_a = 1 / (17 * exp(0.0398 * V_membrane) + 2.11 * exp((-0.051) * V_membrane))
- alpha_P_i = 100 * exp((-0.0183) * V_membrane)
- beta_P_i = 656 * exp(0.00942 * V_membrane)
- F_ACh_bNa = 1 - ACh / (ACh + 0.5)
- i_B_Na = F_ACh_bNa * g_B_Na * (V_membrane - E_Na)
- i_B_Ca = g_B_Ca * (V_membrane - E_Ca)
- i_B_K = g_B_K * (V_membrane - E_K)
- i_B = i_B_Na + i_B_Ca + i_B_K
- i_f_Na = g_f_Na * y^2 * (V_membrane - 75)
- i_f_K = g_f_K * y^2 * (V_membrane + 85)
- i_f = i_f_Na + i_f_K
- V_half = 20.5 / (1 + exp((cAMP - 0.0034) / (-0.0005))) - 78.56
- y_infinity = 1 / (1 + exp((V_membrane - V_half) / 9))
- tau_y = 1 / (1.6483 * exp((V_membrane + 54.06) / (-24.33)) + 14.0106 / (0.7 + exp((V_membrane + 60) / (-5.5))))
- F_cAMP_NaK = 1.6 / (1 + exp((cAMP - 0.00375) / (-0.00015))) + 0.99
- i_NaK = {(2 - F_cAMP_NaK) * i_NaK_max * (Na_i / (K_m_Na + Na_i))^3 * (K_c / (K_m_K + K_c))^2 * 1.6 / (1.5 + exp((V_membrane + 60) / (-40))) if Ca_i < 0.00015; otherwise F_cAMP_NaK * i_NaK_max * (Na_i / (K_m_Na + Na_i))^3 * (K_c / (K_m_K + K_c))^2 * 1.6 / (1.5 + exp((V_membrane + 60) / (-40)))}
- i_Ca_P = i_Ca_P_max * Ca_i / (Ca_i + 0.0004)
- i_NaCa = K_NaCa * (Na_i^3 * Ca_c * exp(0.03743 * V_membrane * gamma) - Na_c^3 * Ca_i * exp(0.03743 * V_membrane * (gamma - 1))) / (1 + d_NaCa * (Ca_i * Na_c^3 + Ca_c * Na_i^3))
- i_K_ACh = a * I_K_ACh
- beta_a = 12.32 / (1 + 0.0042 / ACh)
- alpha_a = 17 * exp(0.0133 * (V_membrane + 40))
- I_K_ACh = g_K_ACh * (V_membrane - E_K)
- g_K_ACh = P_M2_KACh * g_K_ACh_base
- P_M2_KACh = {1.026 / (1 + exp((f_Vagal + 11.05) / (-7.5095))) - 0.99 if f_Vagal < 100 and f_Vagal > 25; otherwise 0.0006}
- V_i = 0.465 * Vol
- phi_C = 129000 * Ca_i * (1 - Ca_Calmod) - 307 * Ca_Calmod
- phi_TC = 50500 * Ca_i * (1 - Ca_Trop) - 252 * Ca_Trop
- phi_TMgC = 129000 * Ca_i * (1 - (Ca_Mg_Trop + Mg_Mg_Trop)) - 4.25 * Ca_Mg_Trop
- phi_TMgM = 1290 * Mg_i * (1 - (Ca_Mg_Trop + Mg_Mg_Trop)) - 429 * Mg_Mg_Trop
- F_C = 0.09 * phi_C
- F_TC = 0.031 * phi_TC
- F_TMgC = 0.062 * phi_TMgC
- phi_B = F_C + F_TC + F_TMgC
- V_c = 0.136 * Vol
- V_up = 0.01166 * V_i
- V_rel = 0.001296 * V_i
- K1 = k_cyca * k_xcs / k_SRCa
- K2 = Ca_i + Ca_up * K1 + k_cyca * k_xcs + k_cyca
- r_act = 240 * exp((V_membrane - 40) * 0.08) + 240 * (Ca_i / (Ca_i + k_rel))^4
- r_inact = 40 + 240 * (Ca_i / (Ca_i + k_rel))^4
- phi_Calse = 770 * Ca_rel * (1 - Ca_Calse) - 641 * Ca_Calse
- i_rel = alpha_rel * (F2 / (F2 + 0.25))^2 * Ca_rel
- i_tr = (Ca_up - Ca_rel) * 2 * F * V_up / 0.06418
- i_up = (alpha_up * Ca_i - beta_up * Ca_up * K1) / K2
- E_Na = R * T / F * ln(Na_c / Na_i)
- E_K = R * T / F * ln(K_c / K_i)
- E_Ca = 0.5 * R * T / F * ln(Ca_c / Ca_i)

Parameters
V_membrane (V) = -49.541 millivolt; R = 8314.47 joule per kilomole kelvin; T = 310 kelvin; F = 96485.3 coulomb per mole; Cm = 5.5e-05 microF; P_Na = 0.00344 ml per second; m = 0.250113; h1 = 0.0013869; h2 = 0.00206546; g_Ca_L_cont = 0.02115 microS; E_Ca_L = 46.4 millivolt; d_L = 0.00257277
f_L = 0.98651; g_Ca_T = 0.02521 microS; E_Ca_T = 45 millivolt; d_T = 0.0201211; f_T = 0.194511; P_a = 0.0230228; P_i = 0.377773; g_B_Na = 0.00016 microS; g_B_Ca = 3.64e-05 microS; g_B_K = 6.94e-05 microS; g_f_Na = 0.0067478 microS; g_f_K = 0.0128821 microS
y = 0.0922778; K_m_Na = 5.46 millimolar; K_m_K = 0.621 millimolar; i_NaK_max = 0.2192 nanoA; i_Ca_P_max = 0.02869 nanoA; K_NaCa = 1.248e-05 nanoA per nanomolar 4; d_NaCa = 0.0001 millimolar 4; gamma = 0.5; g_K_ACh_base = 0.007833 microS; a = 0; Na_i = 9.70162 millimolar; Ca_i = 0.000378702 millimolar
K_i = 140.735 millimolar; Ca_Calmod = 0.141168 millimolar; Ca_Trop = 0.073314 millimolar; Ca_Mg_Trop = 0.761855 millimolar; Mg_Mg_Trop = 0.209705 millimolar; Mg_i = 2.5 millimolar; Na_c = 139.999 millimolar; Ca_c = 2.00474 millimolar; K_c = 5.38901 millimolar; K_b = 5.4 millimolar; Na_b = 140 millimolar; Ca_b = 2 millimolar
Vol = 3.497e-06 mm cubed; tau_p = 0.01 second; Ca_up = 16.9531 millimolar; alpha_up = 0.08 nanoA; beta_up = 0.072 nanoA; Ca_rel = 16.8502 millimolar; alpha_rel = 0.5 nanoA per millimolar; k_cyca = 5e-05 millimolar; k_xcs = 0.9; k_SRCa = 22 millimolar; k_rel = 0.004 millimolar; Ca_Calse = 0.952873 millimolar
F1 = 0.113325; F2 = 0.000759421; F3 = 0.885915; cAMP = 0.003 millimolar; cGMP = 0.002 millimolar; Iso = 0 millimolar; ACh = 0 millimolar; Km_Iso = 0.00014 millimolar; Km_ACh = 0.00014 millimolar; K_PDE = 6; K_ADC = 0.008 millimolar per second; V_PDE = 20 millimolar per second
P_M2_ADC = 0.02; f_Vagal = 200 per second